Pathway: UMP biosynthesis via salvage pathway
Organism: Staphylococcus aureus (strain COL)

Class: Pyrimidine metabolism

Sub-pathway: UMP from uracil
Step 1 of 1: Uracil phosphoribosyltransferase, gene upp (SACOL2104), UniProt Q5HE88, EC 2.4.2.9
  UMP + diphosphate = 5-phospho-alpha-D-ribose 1-diphosphate + uracil [RHEA:13017]
  Cofactors: Mg(2+)
  Regulation: Allosterically activated by GTP.
  Function: Catalyzes the conversion of uracil and 5-phospho-alpha-D-ribose 1-diphosphate (PRPP) to UMP and diphosphate.
  Evidence for the pathway: by sequence model

Sub-pathway: UMP from uridine
Step 1 of 1: Uridine kinase, gene udk (SACOL1666), UniProt Q5HFF1, EC 2.7.1.48
  uridine + ATP = UMP + ADP + H(+) [RHEA:16825]
  cytidine + ATP = CMP + ADP + H(+) [RHEA:24674]
  Location: Cytoplasm
  Evidence for the pathway: by sequence model
